Reactions and enzymes of one metabolic pathway
1. (2E,6E)-farnesyl diphosphate + protoheme IX + H2O = diphosphate + ferroheme o
   enzyme: heme o synthase (EC 2.5.1.141) [Homo sapiens COX10; Mus musculus Cox10; Saccharomyces cerevisiae S288C COX10; Escherichia coli K-12 cyoE; Arabidopsis thaliana COX10; Bacillus subtilis subsp. subtilis str. 168 ctaB1, ctaB2]
   note: natural substrates
   ids: KEGG R07411; MetaCyc HEMEOSYN-RXN; BRENDA BR51122
2. ferroheme o + H2O + acceptor = ferroheme i + reduced acceptor
   enzyme: heme a synthase (EC 1.17.99.9) [Homo sapiens COX15; Mus musculus Cox15; Saccharomyces cerevisiae S288C COX15; Arabidopsis thaliana COX15; Bacillus subtilis subsp. subtilis str. 168 ctaA]; no enzyme assigned
   note: natural substrates, generic
   ids: MetaCyc RXN-18428; BRENDA BR53180
3. ferroheme i + H2O + acceptor = hydroxyferroheme i + reduced acceptor
   enzyme:  (EC SPONTANEOUS); heme a synthase (EC 1.17.99.9) [Homo sapiens COX15; Mus musculus Cox15; Saccharomyces cerevisiae S288C COX15; Arabidopsis thaliana COX15; Bacillus subtilis subsp. subtilis str. 168 ctaA]
   note: |FRAME: HEME_A "Heme a"| is derived from |FRAME: HEME_O| by two successive hydroxylations. The first hydroxylation forms |FRAME: Heme_I|, the second hydroxylation results in an unstable dihydroxymethyl group, which spontaneously decomposes into a formyl group and a water molecule. However, while heme A synthase is strictly dependent on molecular oxygen, the source of the oxygen atom in |FRAME: HEME_A| was shown not to be molecular oxygen. It may be derived from water, but this has not been proven, and the mechanism for such a reaction is not understood |CITS: [15236569]|. In addition, it is still unknown how electrons enter the bacterial enzyme (both a thioredoxin-like protein and menaquinol have been suggested). For a review see |CITS: [22484221]|.; natural substrates, generic
   ids: MetaCyc RXN-18430; BRENDA BR53181
4. hydroxyferroheme i = ferroheme a + H2O
   enzyme: heme a synthase (EC 1.17.99.9) [Homo sapiens COX15; Mus musculus Cox15; Saccharomyces cerevisiae S288C COX15; Arabidopsis thaliana COX15; Bacillus subtilis subsp. subtilis str. 168 ctaA]; no enzyme assigned
   note: natural substrates
   ids: MetaCyc RXN-18431; BRENDA BR53182
Gene names in square brackets are Swiss-Prot proteins with that EC number.

Pathway: heme a biosynthesis (MetaCyc pathway; reactions matched in BKMS-react)